Reaction: lichenan 6-phoshate + H2O = D-glucose + D-glucose 6-phosphate
Not balanced or not checked.

The same reaction in each source database:
- ModelSEED: H2O + lichenan 6-phoshate = D-Glucose + D-glucose-6-phosphate

Names: rbs_409

Source identifiers: ModelSEED rxn11128
MetaNetX MNXR136501
